microRNA: hsa-miR-542-3p
Species: Homo sapiens
Database: DIANA-TarBase

Experimentally supported targets (114):
FOXK1, LIFR, ADAT1, MYH9, RIMS2, SNAI2, NSD1, BDKRB2, PDK2, ELF1, TSC22D1, CLP1, FCF1, ZFP36, MTPN, RNF213, SPATA7, TMEM131, SRSF1, RAB1A, BMP2K, PGK1, SUN1, ARMCX1, SPEN,
BGN, SYTL4, FLT1, RAC1, KIF3B, TAB2, ERO1A, HIPK3, FERMT2, RPGRIP1L, GIGYF2, ZNF281, ACSL4, EDEM3, TET3, WARS1, HUWE1, DDX17, RRAGD, H4C4, AGO2, RFX2, SREBF2, NR3C1, CSF3,
PCBP1, ZBTB41, LEMD2, MLYCD, SCARA3, MIER2, COL3A1, ZFR, DYNC1H1, RB1CC1, NDOR1, ELAVL4, STARD7, B4GALT1, STOML2, CUL4B, MYEF2, JARID2, SNX2, NRP1, CHAC1, ALDH18A1, SLC1A5, SH2B3, ASXL1,
PDHA1, PLEC, APOL6, PPP1CB, WSB1, MAP1B, PTGS2, PCGF5, ASB1, UBR4, CDC25B, PRNP, TMEM132B, RBBP6, NEO1, ETS1, AOX1, IER3, ABT1, POU2F2, PPIA, FOXN3, JADE2, DACH1, SEMA3C,
GABARAP, NLRC5, PPARA, ZNF629, QKI, MKI67, PDIA6, DYNC1LI1, CTSB, H4C3, SP3, BIRC6, PERP, ZNF621
